# Estrogen
KEGG drug group DG01986

[Class]
  Hormonal agent

[Members]
  Ethinylestradiol
  D00554  Ethinyl estradiol (USP); Ethinylestradiol (JP18/INN)  <JP>
  D07928  Ethinylestradiol propanesulfonate
  Estradiol
  D00105  Estradiol (JAN/USP/INN)  <JP/US>
  D01413  Estradiol valerate (JAN/USP/INN)  <JP/US>
  D01617  Estradiol dipropionate (JAN)
  D01953  Estradiol benzoate (JP18/USP)
  D04061  Estradiol acetate (USAN)  <US>
  D04063  Estradiol cypionate (USP)  <US>
  D04064  Estradiol enanthate (USAN)
  D04065  Estradiol undecylate (USAN/INN)
  D07918  Estradiol hemihydrate  <US>
  D07919  Estradiol 17 beta-hemisuccinate
  Estriol
  D00185  Estriol (JP18/USP)  <JP>
  D01986  Estriol tripropionate (JAN)
  D01989  Estriol diacetate benzoate (JAN)
  D07920  Estriol succinate
  D07921  Estriol sodium succinate (BAN)
  D00269  Chlorotrianisene (INN)
  Estrone
  D00067  Estrone (JAN/USP/INN)
  D00312  Estrone sodium sulfate
  D00948  Estropipate (USP)
  D07221  Promestriene (INN)
  Conjugated estrogen
  D04070  Estrogens, conjugated (JAN/USP)  <JP/US>
  D05987  Synthetic conjugated estrogens, B (USAN)
  D01639  Tibolone (JAN/USAN/INN)
  D07434  Polyestradiol phosphate (INN)
  D00575  Mestranol (JP18/USP/INN)
  D00576  Quinestrol (USAN/INN)
  D04041  Equilin (USP)
  D04071  Estrogens, esterified (USP)  <US>
  D05212  Nylestriol (USAN); Nilestriol (INN)
  D04068  Estrazinol hydrobromide (USAN)
  D04069  Estrofurate (USAN/INN)
